Mycoplasma genitalium G37: enzymatic reactions outside pathways, EC 3.1

Source: MgenCyc

Reactions:
- water [c] + 2',3'-Cyclic UMP [c] => hydrogen ion [c] + 3'-UMP [c] (EC 3.1.4.16; CpdB1)
   enzyme: 2',3'-cyclic-nucleotide phosphodiesterase (UMP), encoded by MG_130; located in m
- 2',3'-Cyclic CMP [c] + water [c] => 3'-CMP [c] + hydrogen ion [c] (EC 3.1.4.16; CpdB2)
   enzyme: 2',3'-cyclic-nucleotide phosphodiesterase (CMP), encoded by MG_130; located in m
- 2',3'-Cyclic AMP [c] + water [c] => 3'-AMP [c] + hydrogen ion [c] (EC 3.1.4.16; CpdB3)
   enzyme: 2',3'-cyclic-nucleotide phosphodiesterase (AMP), encoded by MG_130; located in m
- 2',3'-Cyclic GMP [c] + water [c] => 3'-GMP [c] + hydrogen ion [c] (EC 3.1.4.16; CpdB4)
   enzyme: 2',3'-cyclic-nucleotide phosphodiesterase (GMP), encoded by MG_130; located in m
- dibutyrin [e] + 2 water [e] <=> 2 butyric acid, butanoic acid [e] + glycerol [e] (EC 3.1.1.3; LIPASE_DIBUTYRIN_MG310)
   enzyme: Triacylglycerol lipase (dibutyrin) (MG_310), encoded by hydrolase, Putative esterase/lipase 1 (MG_310); located in e
- dibutyrin [e] + 2 water [e] <=> 2 butyric acid, butanoic acid [e] + glycerol [e] (EC 3.1.1.3; LIPASE_DIBUTYRIN_MG327)
   enzyme: Triacylglycerol lipase (dibutyrin) (MG_327), encoded by hydrolase, Putative esterase/lipase 2 (MG_327); located in e
- dibutyrin [e] + 2 water [e] <=> 2 butyric acid, butanoic acid [e] + glycerol [e] (EC 3.1.1.3; LIPASE_DIBUTYRIN_MG344)
   enzyme: Triacylglycerol lipase (dibutyrin) (MG_344), encoded by hydrolase, Putative esterase/lipase 3 (MG_344); located in e
- water [e] + methyl oleate [e] <=> methanol [e] + hydrogen ion [e] + octadecenoate (n-C18:1) [e] (EC 3.1.1.3; LIPASE_METHYL_OCDCEA_MG310)
   enzyme: Triacylglycerol lipase (methyl_ocdcea) (MG_310), encoded by hydrolase, Putative esterase/lipase 1 (MG_310); located in e
- water [e] + methyl oleate [e] <=> methanol [e] + hydrogen ion [e] + octadecenoate (n-C18:1) [e] (EC 3.1.1.3; LIPASE_METHYL_OCDCEA_MG327)
   enzyme: Triacylglycerol lipase (methyl_ocdcea) (MG_327), encoded by hydrolase, Putative esterase/lipase 2 (MG_327); located in e
- water [e] + methyl oleate [e] <=> methanol [e] + hydrogen ion [e] + octadecenoate (n-C18:1) [e] (EC 3.1.1.3; LIPASE_METHYL_OCDCEA_MG344)
   enzyme: Triacylglycerol lipase (methyl_ocdcea) (MG_344), encoded by hydrolase, Putative esterase/lipase 3 (MG_344); located in e
- water [e] + 1-monobutyrin [e] <=> butyric acid, butanoic acid [e] + glycerol [e] (EC 3.1.1.3; LIPASE_MONOBUTYRIN_MG310)
   enzyme: Triacylglycerol lipase (1-monobutyrin) (MG_310), encoded by hydrolase, Putative esterase/lipase 1 (MG_310); located in e
- water [e] + 1-monobutyrin [e] <=> butyric acid, butanoic acid [e] + glycerol [e] (EC 3.1.1.3; LIPASE_MONOBUTYRIN_MG327)
   enzyme: Triacylglycerol lipase (1-monobutyrin) (MG_327), encoded by hydrolase, Putative esterase/lipase 2 (MG_327); located in e
- water [e] + 1-monobutyrin [e] <=> butyric acid, butanoic acid [e] + glycerol [e] (EC 3.1.1.3; LIPASE_MONOBUTYRIN_MG344)
   enzyme: Triacylglycerol lipase (1-monobutyrin) (MG_344), encoded by hydrolase, Putative esterase/lipase 3 (MG_344); located in e
- 3 water [e] + tributyrin; 1,3-Di(butanoyloxy)propan-2-yl butanoate; butyrin [e] <=> 3 butyric acid, butanoic acid [e] + glycerol [e] (EC 3.1.1.3; LIPASE_TRIBUTYRIN_MG310)
   enzyme: Triacylglycerol lipase (tributyrin) (MG_310), encoded by hydrolase, Putative esterase/lipase 1 (MG_310); located in e
- 3 water [e] + tributyrin; 1,3-Di(butanoyloxy)propan-2-yl butanoate; butyrin [e] <=> 3 butyric acid, butanoic acid [e] + glycerol [e] (EC 3.1.1.3; LIPASE_TRIBUTYRIN_MG327)
   enzyme: Triacylglycerol lipase (tributyrin) (MG_327), encoded by hydrolase, Putative esterase/lipase 2 (MG_327); located in e
- 3 water [e] + tributyrin; 1,3-Di(butanoyloxy)propan-2-yl butanoate; butyrin [e] <=> 3 butyric acid, butanoic acid [e] + glycerol [e] (EC 3.1.1.3; LIPASE_TRIBUTYRIN_MG344)
   enzyme: Triacylglycerol lipase (tributyrin) (MG_344), encoded by hydrolase, Putative esterase/lipase 3 (MG_344); located in e
- 3 water [e] + trilaurin [e] <=> 3 Dodecanoate (n-C12:0) [e] + glycerol [e] + 3 hydrogen ion [e] (EC 3.1.1.3; LIPASE_TRILAURIN_MG310)
   enzyme: Triacylglycerol lipase (trilaurin) (MG_310), encoded by hydrolase, Putative esterase/lipase 1 (MG_310); located in e
- 3 water [e] + trilaurin [e] <=> 3 Dodecanoate (n-C12:0) [e] + glycerol [e] + 3 hydrogen ion [e] (EC 3.1.1.3; LIPASE_TRILAURIN_MG327)
   enzyme: Triacylglycerol lipase (trilaurin) (MG_327), encoded by hydrolase, Putative esterase/lipase 2 (MG_327); located in e
- 3 water [e] + trilaurin [e] <=> 3 Dodecanoate (n-C12:0) [e] + glycerol [e] + 3 hydrogen ion [e] (EC 3.1.1.3; LIPASE_TRILAURIN_MG344)
   enzyme: Triacylglycerol lipase (trilaurin) (MG_344), encoded by hydrolase, Putative esterase/lipase 3 (MG_344); located in e
- 3 water [e] + trimyristin; 1,3-Di(tetradecanoyloxy)propan-2-yl tetradecanoate; glyceryl trimyristate [e] <=> glycerol [e] + 3 hydrogen ion [e] + 3 tetradecanoate (n-C14:0) [e] (EC 3.1.1.3; LIPASE_TRIMYRISTIN_MG310)
   enzyme: Triacylglycerol lipase (trimyristin) (MG_310), encoded by hydrolase, Putative esterase/lipase 1 (MG_310); located in e
- 3 water [e] + trimyristin; 1,3-Di(tetradecanoyloxy)propan-2-yl tetradecanoate; glyceryl trimyristate [e] <=> glycerol [e] + 3 hydrogen ion [e] + 3 tetradecanoate (n-C14:0) [e] (EC 3.1.1.3; LIPASE_TRIMYRISTIN_MG327)
   enzyme: Triacylglycerol lipase (trimyristin) (MG_327), encoded by hydrolase, Putative esterase/lipase 2 (MG_327); located in e
- 3 water [e] + trimyristin; 1,3-Di(tetradecanoyloxy)propan-2-yl tetradecanoate; glyceryl trimyristate [e] <=> glycerol [e] + 3 hydrogen ion [e] + 3 tetradecanoate (n-C14:0) [e] (EC 3.1.1.3; LIPASE_TRIMYRISTIN_MG344)
   enzyme: Triacylglycerol lipase (trimyristin) (MG_344), encoded by hydrolase, Putative esterase/lipase 3 (MG_344); located in e
- 3 water [e] + triolein [e] <=> glycerol [e] + 3 hydrogen ion [e] + 3 octadecenoate (n-C18:1) [e] (EC 3.1.1.3; LIPASE_TRIOLEIN_MG310)
   enzyme: Triacylglycerol lipase (triolein) (MG_310), encoded by hydrolase, Putative esterase/lipase 1 (MG_310); located in e
- 3 water [e] + triolein [e] <=> glycerol [e] + 3 hydrogen ion [e] + 3 octadecenoate (n-C18:1) [e] (EC 3.1.1.3; LIPASE_TRIOLEIN_MG327)
   enzyme: Triacylglycerol lipase (triolein) (MG_327), encoded by hydrolase, Putative esterase/lipase 2 (MG_327); located in e
- 3 water [e] + triolein [e] <=> glycerol [e] + 3 hydrogen ion [e] + 3 octadecenoate (n-C18:1) [e] (EC 3.1.1.3; LIPASE_TRIOLEIN_MG344)
   enzyme: Triacylglycerol lipase (triolein) (MG_344), encoded by hydrolase, Putative esterase/lipase 3 (MG_344); located in e
- 3 water [e] + tripalmitin; 1,2,3-Trihexadecanoylglycerol; Glyceryl Tripalmitate; Glycerol Tripalmitate [e] <=> glycerol [e] + 3 hydrogen ion [e] + 3 Hexadecanoate (n-C16:0) [e] (EC 3.1.1.3; LIPASE_TRIPALMITIN_MG310)
   enzyme: Triacylglycerol lipase (tripalmitin) (MG_310), encoded by hydrolase, Putative esterase/lipase 1 (MG_310); located in e
- 3 water [e] + tripalmitin; 1,2,3-Trihexadecanoylglycerol; Glyceryl Tripalmitate; Glycerol Tripalmitate [e] <=> glycerol [e] + 3 hydrogen ion [e] + 3 Hexadecanoate (n-C16:0) [e] (EC 3.1.1.3; LIPASE_TRIPALMITIN_MG327)
   enzyme: Triacylglycerol lipase (tripalmitin) (MG_310), encoded by hydrolase, Putative esterase/lipase 2 (MG_327); located in e
- 3 water [e] + tripalmitin; 1,2,3-Trihexadecanoylglycerol; Glyceryl Tripalmitate; Glycerol Tripalmitate [e] <=> glycerol [e] + 3 hydrogen ion [e] + 3 Hexadecanoate (n-C16:0) [e] (EC 3.1.1.3; LIPASE_TRIPALMITIN_MG344)
   enzyme: Triacylglycerol lipase (tripalmitin) (MG_344), encoded by hydrolase, Putative esterase/lipase 3 (MG_344); located in e
- 3 water [e] + Tristearin [e] <=> glycerol [e] + 3 hydrogen ion [e] + 3 octadecanoate (n-C18:0) [e] (EC 3.1.1.3; LIPASE_TRISTEARIN_MG310)
   enzyme: Triacylglycerol lipase (octadecanoate) (MG_310), encoded by hydrolase, Putative esterase/lipase 1 (MG_310); located in e
- 3 water [e] + Tristearin [e] <=> glycerol [e] + 3 hydrogen ion [e] + 3 octadecanoate (n-C18:0) [e] (EC 3.1.1.3; LIPASE_TRISTEARIN_MG327)
   enzyme: Triacylglycerol lipase (octadecanoate) (MG_327), encoded by hydrolase, Putative esterase/lipase 2 (MG_327); located in e
- 3 water [e] + Tristearin [e] <=> glycerol [e] + 3 hydrogen ion [e] + 3 octadecanoate (n-C18:0) [e] (EC 3.1.1.3; LIPASE_TRISTEARIN_MG344)
   enzyme: Triacylglycerol lipase (octadecanoate) (MG_344), encoded by hydrolase, Putative esterase/lipase 3 (MG_344); located in e
- 3 water [e] + triacylglycerol of {Hexadecenoate acid} [e] <=> glycerol [e] + 3 hydrogen ion [e] + 3 Hexadecenoate (n-C16:1) [e] (EC 3.1.1.3; LIPASE_TRI_HDCEA_IN_MG310)
   enzyme: Triacylglycerol lipase (tri_hdcea_in) (MG_310), encoded by hydrolase, Putative esterase/lipase 1 (MG_310); located in e
- 3 water [e] + triacylglycerol of {Hexadecenoate acid} [e] <=> glycerol [e] + 3 hydrogen ion [e] + 3 Hexadecenoate (n-C16:1) [e] (EC 3.1.1.3; LIPASE_TRI_HDCEA_IN_MG327)
   enzyme: Triacylglycerol lipase (tri_hdcea_in) (MG_327), encoded by hydrolase, Putative esterase/lipase 2 (MG_327); located in e
- 3 water [e] + triacylglycerol of {Hexadecenoate acid} [e] <=> glycerol [e] + 3 hydrogen ion [e] + 3 Hexadecenoate (n-C16:1) [e] (EC 3.1.1.3; LIPASE_TRI_HDCEA_IN_MG344)
   enzyme: Triacylglycerol lipase (tri_hdcea_in) (MG_344), encoded by hydrolase, Putative esterase/lipase 3 (MG_344); located in e
- 3 water [e] + triacylglycerol of {tetradecenoic acid} [e] <=> glycerol [e] + hydrogen ion [e] + 3 tetradecenoate (n-C14:1) [e] (EC 3.1.1.3; LIPASE_TRI_TTDCEA_IN_MG310)
   enzyme: Triacylglycerol lipase (tri_ttdcea_in) (MG_310), encoded by hydrolase, Putative esterase/lipase 1 (MG_310); located in e
- 3 water [e] + triacylglycerol of {tetradecenoic acid} [e] <=> glycerol [e] + hydrogen ion [e] + 3 tetradecenoate (n-C14:1) [e] (EC 3.1.1.3; LIPASE_TRI_TTDCEA_IN_MG327)
   enzyme: Triacylglycerol lipase (tri_ttdcea_in) (MG_327), encoded by hydrolase, Putative esterase/lipase 2 (MG_327); located in e
- 3 water [e] + triacylglycerol of {tetradecenoic acid} [e] <=> glycerol [e] + hydrogen ion [e] + 3 tetradecenoate (n-C14:1) [e] (EC 3.1.1.3; LIPASE_TRI_TTDCEA_IN_MG344)
   enzyme: Triacylglycerol lipase (tri_ttdcea_in) (MG_344), encoded by hydrolase, Putative esterase/lipase 3 (MG_344); located in e
- water [e] + Tween 80; Polyoxyethylene (20) sorbitan monooleate; polysorbate 80 [e] <=> hydrogen ion [e] + octadecenoate (n-C18:1) [e] + Polyoxyethylene (20) sorbitan [e] (EC 3.1.1.3; LIPASE_TWEEN80_MG310)
   enzyme: Triacylglycerol lipase (Tween 80) (MG_310), encoded by hydrolase, Putative esterase/lipase 1 (MG_310); located in e
- water [e] + Tween 80; Polyoxyethylene (20) sorbitan monooleate; polysorbate 80 [e] <=> hydrogen ion [e] + octadecenoate (n-C18:1) [e] + Polyoxyethylene (20) sorbitan [e] (EC 3.1.1.3; LIPASE_TWEEN80_MG327)
   enzyme: Triacylglycerol lipase (Tween 80) (MG_327), encoded by hydrolase, Putative esterase/lipase 2 (MG_327); located in e
- water [e] + Tween 80; Polyoxyethylene (20) sorbitan monooleate; polysorbate 80 [e] <=> hydrogen ion [e] + octadecenoate (n-C18:1) [e] + Polyoxyethylene (20) sorbitan [e] (EC 3.1.1.3; LIPASE_TWEEN80_MG344)
   enzyme: Triacylglycerol lipase (Tween 80) (MG_344), encoded by hydrolase, Putative esterase/lipase 3 (MG_344); located in e
- 2-deoxy-glucose-6-phosphate [c] + water [c] => 2-deoxy-glucose [c] + 2 hydrogen ion [c] + phosphate [c] (EC 3.1.3.23; YbiV_deoxyG6P)
   enzyme: sugar phosphatase (2-deoxy-glucose-6-phosphate), encoded by sugar phosphatase (MG_265); located in c
- D-Fructose 6-phosphate [c] + water [c] => D-Fructose [c] + phosphate [c] (EC 3.1.3.23; YbiV_F6P)
   enzyme: sugar phosphatase (fructose-6-phosphate), encoded by sugar phosphatase (MG_265); located in c
- D-Glucose 6-phosphate [c] + water [c] => D-Glucose [c] + phosphate [c] (EC 3.1.3.23; YbiV_G6P)
   enzyme: sugar phosphatase (glucose-6-phosphate), encoded by sugar phosphatase (MG_265); located in c
- Glycerol 2-phosphate [c] + water [c] => glycerol [c] + phosphate [c] (EC 3.1.3.23; YbiV_GL2P)
   enzyme: sugar phosphatase (sn-glycerol-2-phosphate), encoded by sugar phosphatase (MG_265); located in c
- water [c] + D-Mannose 6-phosphate [c] => D-Mannose [c] + phosphate [c] (EC 3.1.3.23; YbiV_MAN6P)
   enzyme: sugar phosphatase (mannose-6-phosphate), encoded by sugar phosphatase (MG_265); located in c
- water [c] + alpha-D-Ribose 5-phosphate [c] => phosphate [c] + D-ribose [c] (EC 3.1.3.23; YbiV_R5P)
   enzyme: sugar phosphatase (ribose-5-phosphate), encoded by sugar phosphatase (MG_265); located in c
- water [c] + D-Sorbitol 6-phosphate [c] => hydrogen ion [c] + phosphate [c] + D-Sorbitol [c] (EC 3.1.3.23; YbiV_SBT6P)
   enzyme: sugar phosphatase (sorbitol-6-phosphate), encoded by sugar phosphatase (MG_265); located in c
- water [c] + sn-glycerol-1-phosphate [c] => glycerol [c] + phosphate [c] (EC 3.1.3.23; YbiV_SNGLYP)
   enzyme: sugar phosphatase (sn-glycerol-1-phosphate), encoded by sugar phosphatase (MG_265); located in c
